MNXR178191: Pyruvate decarboxylase

Reaction: CO2 + Aldehydes = 2-Oxo-Acids
Not balanced or not checked.
EC numbers: 4.1.1.1 (pyruvate decarboxylase)

The same reaction in each source database:
- ModelSEED rxn28117 (Pyruvate decarboxylase; PYRUVATE-DECARBOXYLASE-RXN.m; Pyruvic decarboxylase; alpha-carboxylase; alpha-ketoacid carboxylase): 2-Oxo-Acids = CO2 + Aldehydes
